Cytosine
organism not stated, Comparative Toxicogenomics Database, MeSH D003596

Effects on cell and tissue processes:
- Cytosine inhibits the reaction [TNFSF10 protein results in increased apoptotic process], in HT29 Cells (PMID 15878985)
